MNXR105003: Tyrosine mitochondrial transport via proton symport

Reaction: PMF (MNXM01) [side 1] + L-tyrosine (MNXM76) [side 1] = PMF (MNXM01) [side 2] + L-tyrosine (MNXM76) [side 2]
Mass and charge balanced. Transport between compartments.
Compounds:
- PMF (MNXM01; mnx:PMF), H, charge 1, SMILES [H+]
- L-tyrosine (MNXM76; chebi:58315), C9H11NO3, charge 0, SMILES [NH3+][C@@H](CC1=CC=C(O)C=C1)C(=O)[O-]
EC numbers: 2.A.3.1.-

The same reaction in each source database:
- BiGG TYRt2m (Tyrosine mitochondrial transport via proton symport): H+ [mitochondrion] + L-Tyrosine [mitochondrion] = H+ [cytosol] + L-Tyrosine [cytosol]
- BiGG TYRt2p (Tyrosine peroxisomal transport via proton symport): H+ [peroxisome] + L-Tyrosine [peroxisome] = H+ [cytosol] + L-Tyrosine [cytosol]
- BiGG TYRt2r (L tyrosine reversible transport via proton symport): H+ [cytosol] + L-Tyrosine [cytosol] = H+ [extracellular] + L-Tyrosine [extracellular]
- BiGG TYRt2rpp (L-tyrosine reversible transport via proton symport (periplasm)): H+ [cytosol] + L-Tyrosine [cytosol] = H+ [periplasm] + L-Tyrosine [periplasm]
- BiGG TYRt7 (L tyrosine transport out via proton symport vacuolar): H+ [cytosol] + L-Tyrosine [cytosol] = H+ [vacuole] + L-Tyrosine [vacuole]
- BiGG TYRth (Tyrosine permease, chloroplast): H+ [chloroplast] + L-Tyrosine [chloroplast] = H+ [cytosol] + L-Tyrosine [cytosol]
- MetaCyc TRANS-RXN-77 (L-tyrosine:proton symport): H+ [outside] + L-tyrosine [outside] <=> H+ [inside] + L-tyrosine [inside]
- Rhea 28875: L-tyrosine(in) + H(+)(in) = L-tyrosine(out) + H(+)(out)
- ModelSEED rxn05301 (TRANS-RXNBWI-115637.ce.maizeexp.TYR_TYR; General amino acid permease AGP1; L-tyrosine reversible transport via proton symport; L-tyrosine transport in/out via proton symport; L-tyrosine transport out via proton symport; L-tyrosine:proton symport; L-tyrosinereversibletransportviaprotonsymport; TRANS-RXN-77.cp; TYRt6; Tyrosine permease; tyrosine transport via proton symport): H+ [outside] + L-Tyrosine [outside] = H+ [inside] + L-Tyrosine [inside]
- ModelSEED rxn09338 (TRANS-RXN-77.cp; General amino acid permease AGP1; L-tyrosine reversible transport via proton symport; L-tyrosine transport in/out via proton symport; L-tyrosine transport out via proton symport; L-tyrosine:proton symport; L-tyrosinereversibletransportviaprotonsymport; TYRt6; Tyrosine permease; tyrosine transport via proton symport): H+ [outside] + L-Tyrosine [outside] = H+ [inside] + L-Tyrosine [inside]
- ModelSEED rxn09708 (tyrosine mitochondrial transport via proton symport; General amino acid permease AGP1; L-tyrosine reversible transport via proton symport; L-tyrosine transport in/out via proton symport; L-tyrosine transport out via proton symport; L-tyrosine:proton symport; L-tyrosinereversibletransportviaprotonsymport; TRANS-RXN-77.cp; TYRt2m; TYRt6; Tyrosine permease; tyrosine transport via proton symport): H+ [inside] + L-Tyrosine [inside] = H+ [outside] + L-Tyrosine [outside]
- ModelSEED rxn09831 (tyrosine peroxisomal transport via proton symport; General amino acid permease AGP1; L-tyrosine reversible transport via proton symport; L-tyrosine transport in/out via proton symport; L-tyrosine transport out via proton symport; L-tyrosine:proton symport; L-tyrosinereversibletransportviaprotonsymport; TRANS-RXN-77.cp; TYRt2p; TYRt6; Tyrosine permease; tyrosine transport via proton symport): H+ [inside] + L-Tyrosine [inside] = H+ [outside] + L-Tyrosine [outside]
- ModelSEED rxn13412 (L-tyrosine transport out via proton symport, vacuolar; General amino acid permease AGP1; L-tyrosine reversible transport via proton symport; L-tyrosine transport in/out via proton symport; L-tyrosine transport out via proton symport; L-tyrosine:proton symport; L-tyrosinereversibletransportviaprotonsymport; TRANS-RXN-77.cp; TYRt6; TYRt7; Tyrosine permease; tyrosine transport via proton symport): H+ [outside] + L-Tyrosine [outside] = H+ [inside] + L-Tyrosine [inside]
- ModelSEED rxn34413 (Tyrosine permease, chloroplast; General amino acid permease AGP1; L-tyrosine reversible transport via proton symport; L-tyrosine transport in/out via proton symport; L-tyrosine transport out via proton symport; L-tyrosine:proton symport; L-tyrosinereversibletransportviaprotonsymport; R_TYRth; TRANS-RXN-77.cp; TYRt6; Tyrosine permease; tyrosine transport via proton symport): H+ [inside] + L-Tyrosine [inside] = H+ [outside] + L-Tyrosine [outside]
- VMH HMR_5099: h [cytosol] + L-tyrosine [cytosol] => h [mitochondrion] + L-tyrosine [mitochondrion]
- VMH TYRt2r: h [extracellular] + L-tyrosine [extracellular] => h [cytosol] + L-tyrosine [cytosol]
- VMH TYRt2rpp: h [periplasm] + L-tyrosine [periplasm] => h [cytosol] + L-tyrosine [cytosol]
